PTMS (parathymosin)
Homo sapiens, OmniPath curated transcription factor targets

Targets, with the resources that list them (1):
- NR3C1 (nuclear receptor subfamily 3 group C member 1): SIGNOR; PMID 16150697
